A compound

## Properties
* Formula: C7H13NO
* Exact mass: 127.0997
* Mol weight: 127.18

## Reactions
* this compound <=> Cyclohexyl isocyanide + H2O (R05771, EC 4.2.1.103)
* this compound + H2O <=> Cyclohexylamine + Formate (R06940, EC 3.5.1.-)

## Pathways
* Caprolactam degradation (map00930)
* Microbial metabolism in diverse environments (map01120)

Name of this compound: N-Cyclohexylformamide
KEGG compound C11519

## Cross-references
* CAS: 766-93-8
* PubChem: 13687
* ChEBI: 17945
* PDB-CCD: CXF[PDBj]
* J-GLOBAL: J49.655C
